Organism: Homo sapiens

Receptors in cell-cell communication lists:
1. CHRM1 (Muscarinic acetylcholine receptor M1): listed by CellPhoneDB v5; Signaling by Choline acetyltransferase; ligand-receptor
2. CHRM2 (Muscarinic acetylcholine receptor M2): listed by CellPhoneDB v5; Signaling by Choline acetyltransferase; ligand-receptor
3. CHRM3 (Muscarinic acetylcholine receptor M3): listed by CellPhoneDB v5; Signaling by Choline acetyltransferase; ligand-receptor
4. CHRM4 (Muscarinic acetylcholine receptor M4): listed by CellPhoneDB v5; Signaling by Choline acetyltransferase; ligand-receptor
5. CHRM5 (Muscarinic acetylcholine receptor M5): listed by CellPhoneDB v5; Signaling by Choline acetyltransferase; ligand-receptor
6. CHRNA1+CHRNB1+CHRND+CHRNE: listed by CellPhoneDB v5; Signaling by Choline acetyltransferase; ligand-receptor
7. CHRNA1+CHRNB1+CHRND+CHRNG: listed by CellPhoneDB v5; Signaling by Choline acetyltransferase; ligand-receptor
8. CHRNA3+CHRNB4: listed by CellPhoneDB v5; Signaling by Choline acetyltransferase; ligand-receptor
9. CHRNA4+CHRNB2: listed by CellPhoneDB v5; Signaling by Choline acetyltransferase; ligand-receptor
10. CHRNA7 (Neuronal acetylcholine receptor subunit alpha-7): listed by CellPhoneDB v5; Signaling by Choline acetyltransferase; ligand-receptor

Ligand: Acetylcholine (made or released through SLC5A7+CHAT)